3-phosphoshikimate (cpd02030) in ModelSEED biochemistry

formula C7H8O8P, charge -3, mass 252.0; SMILES O=C([O-])C1=C[C@@H](OP(=O)([O-])[O-])[C@@H](O)[C@H](O)C1; InChIKey QYOJSKGCWNAKGW-PBXRRBTRSA-K

Synonyms: 3-phosphonatoshikimate trianion; Shikimate 3-phosphate; Shikimate 5-phosphate; Shikimate5-phosphate; rel-(3R,4S,5R)-4,5-dihydroxy-3-(phosphonatooxy)cyclohex-1-ene-1-carboxylate; shikimate 3-phosphate; shikimate 5-phosphate; shikimate-3-P

KEGG C03175; MetaCyc SHIKIMATE-5P; ChEBI 145989; BiGG skm5p

Formed in:
- ATP + Shikimate <=> ADP + H+ + 3-phosphoshikimate (rxn01739, EC 2.7.1.71)
- Phosphate => Phosphoenolpyruvate + 3-phosphoshikimate (rxn44480, EC 2.5.1.19)
Consumed in:
- Phosphoenolpyruvate + 3-phosphoshikimate <=> Phosphate + 5-O--1-Carboxyvinyl-3-phosphoshikimate (rxn02476, EC 2.5.1.19)
- Phosphoenolpyruvate + 3-phosphoshikimate <=> Phosphate + 5-enolpyruvyl-3-phosphoshikimate (rxn11165)